Organism: Mus musculus
Source: PhosphoSitePlus regulatory sites

Modified sites with a known effect (2):
- S307 phosphorylation: PARNRSAsITNLSLD | function: intracellular localization | note: recruitment to vesicles to catalyse PtdIns(3,5)P2 production | PMID 23905686
- S1548 phosphorylation: DTSPRNIsPGLHNGE | function: enzymatic activity, induced | process: autophagy, induced | PMID 34107300

Protein: Pikfyve (phosphoinositide kinase, FYVE type zinc finger containing)
Protein type: Carbohydrate Metabolism - inositol phosphate; EC 2.7.1.150; KINASE; Kinase, lipid; Motility/polarity/chemotaxis; Protein kinase, Ser/Thr (non-receptor)
UniProt: Q9Z1T6
